MNXR145739: 5-oxo-2,5-dihydrofuran-2-acetate delta3-delat2-isomerase

Reaction: (S)-muconolactone = (4,5-dihydro-5-oxofuran-2-yl)-acetate
Mass and charge balanced.
Compounds:
- (S)-muconolactone (MNXM726703; chebi:58736), C6H5O4, charge -1, SMILES O=C([O-])C[C@H]1C=CC(=O)O1
- (4,5-dihydro-5-oxofuran-2-yl)-acetate (MNXM829; chebi:58425), C6H5O4, charge -1, SMILES O=C([O-])CC1=CCC(=O)O1
EC numbers: 5.3.3.4 (muconolactone Delta-isomerase)

The same reaction in each source database:
- KEGG R04260 (5-oxo-2,5-dihydrofuran-2-acetate delta3-delat2-isomerase): 2,5-Dihydro-5-oxofuran-2-acetate <=> 2-Oxo-2,3-dihydrofuran-5-acetate
- KEGG R06990 ((S)-5-oxo-2,5-dihydrofuran-2-acetate delta3-delat2-isomerase): (S)-5-Oxo-2,5-dihydrofuran-2-acetate <=> 2-Oxo-2,3-dihydrofuran-5-acetate
- MetaCyc MUCONOLACTONE-DELTA-ISOMERASE-RXN: (+)-muconolactone => (4,5-dihydro-5-oxofuran-2-yl)-acetate
- Rhea 12348: (S)-muconolactone = (4,5-dihydro-5-oxofuran-2-yl)-acetate
- ModelSEED rxn02971 (5-oxo-2,5-dihydrofuran-2-acetate delta3-delat2-isomerase; 2-Oxo-2,5-dihydrofuran-5-acetate delta3-delat2-isomerase; 5-oxo-4,5-dihydrofuran-2-acetate delta3-delta2-isomerase; R04260; muconolactone delta-isomerase; muconolactone isomerase): Muconolactone = 3-oxoadipate-enol-lactone
- ModelSEED rxn15642 ((S)-5-oxo-2,5-dihydrofuran-2-acetate delta3-delat2-isomerase; R06990): (S)-5-Oxo-2,5-dihydrofuran-2-acetate = 3-oxoadipate-enol-lactone
